D-alanine biosynthesis in Deinococcus geothermalis (strain DSM 11300 / CIP 105573 / AG-3a)

Class: Amino-acid biosynthesis

Sub-pathway: D-alanine from L-alanine
Step 1 of 1: Alanine racemase, gene alr (Dgeo_1380), UniProt Q1IYK9, EC 5.1.1.1
  L-alanine = D-alanine [RHEA:20249]
  Cofactors: pyridoxal 5'-phosphate
  Evidence for the pathway: by sequence model
